Lysosomal storage disease
KEGG disease H01425
Category: Inherited metabolic disorder

Lysosomal storage diseases (LSDs) are a group of inherited diseases that are characterised by the intracellular accumulation of incompletely degraded macromolecules. They result from a genetic defect in cellular transport or metabolism of molecules within the lysosome. Most of the patients with a LSD are born apparently healthy and the symptoms develop progressively. Treatment is directed toward symptomatic care of secondary complications for most of these diseases. For some individuals, hematopoietic stem cell transplantation or enzyme-replacement therapy can be effective. LSDs are divided into the following 5 groups. For details, please refer to the each entry. 1. Defects in glycan degradation: Fabry disease, Mucopolysaccharidosis, Glycoproteinoses, Defects in the degradation of sulfatide, Defects in the degradation of ganglioside, Pompe disease, Prosaposin deficiency 2. Defects in lipid degradation: Defects in the degradation of sphingomyelin, Wolman disease 3. Defects in protein degradation: Neuronal ceroid lipofuscinosis, Lysosomal cysteine protease deficiencies, Acid phosphatase deficiency 4. Defects in lysosomal transporters: Cystinosis, Sialuria, Danon disease 5. Defects in lysosomal trafficking: Niemann-Pick disease type C, Mucolipidosis II, III, and IV, Neuronal ceroid lipofuscinosis, Hermansky-Pudlak syndrome, Chediak-Higashi syndrome

Subgroups:
Mucopolysaccharidosis
Glycoproteinoses
Sphingolipidosis
Pompe disease
Prosaposin deficiency
Wolman disease
Neuronal ceroid lipofuscinosis
Lysosomal cysteine protease deficiencies
Acid phosphatase deficiency
Cystinosis
Sialuria
Danon disease
Defects in lysosomal trafficking

Classification:
Human diseases in ICD-11 classification > 05 Endocrine, nutritional or metabolic diseases > Metabolic disorders > Inborn errors of metabolism > 5C56  Lysosomal diseases

Cross-references:
ICD-11: 5C56
ICD-10: E70 E72 E74 E75 E76 E77 E83 Q82
MeSH: D016464

References:
Heese BA. Current strategies in the management of lysosomal storage diseases. Semin Pediatr Neurol 15:119-26 (2008) doi:10.1016/j.spen.2008.05.005
